MNXR165901: aryl-alcohol dehydrogenase (NADP(+))

Reaction: an aromatic aldehyde (MNXM5058) + NADPH (MNXM738702) = NADP(+) (MNXM5) + an aromatic primary alcohol (MNXM730354)
Not balanced or not checked.
Compounds:
- an aromatic aldehyde (MNXM5058; chebi:33855), CHO*, charge 0, SMILES [*]C=O
- NADPH (MNXM738702; chebi:57783), C21H26N7O17P3, charge -4, SMILES NC(=O)C1=CN([C@@H]2O[C@H](COP(=O)([O-])OP(=O)([O-])OC[C@H]3O[C@@H](N4C=NC5=C4N=CN=C5N)[C@H](OP(=O)([O-])[O-])[C@@H]3O)[C@@H](O)[C@H]2O)C=CC1
- NADP(+) (MNXM5; chebi:58349), C21H25N7O17P3, charge -3, SMILES NC(=O)C1=CC=C[N+]([C@@H]2O[C@H](COP(=O)([O-])OP(=O)([O-])OC[C@H]3O[C@@H](N4C=NC5=C4N=CN=C5N)[C@H](OP(=O)([O-])[O-])[C@@H]3O)[C@@H](O)[C@H]2O)=C1
- an aromatic primary alcohol (MNXM730354; chebi:33857), CH3O*, charge 0, SMILES [*]CO
EC numbers: 1.1.1.91 (aryl-alcohol dehydrogenase (NADP(+)))

The same reaction in each source database:
- Rhea 17761: an aromatic primary alcohol + NADP(+) = an aromatic aldehyde + NADPH + H(+)
